beta-D-Glucuronosyl-(1->4)-N-acetyl-alpha-D-glucosaminylproteoglycan (cpd14490) in ModelSEED biochemistry

formula C14H21NO12R, charge -1, mass 396.0; SMILES *O[C@H]1O[C@H](CO)[C@@H](O[C@@H]2O[C@H](C(=O)[O-])[C@@H](O)[C@H](O)[C@H]2O)[C@H](O)[C@H]1NC(C)=O

KEGG C15573

Consumed in:
- UDP-N-acetylglucosamine + beta-D-Glucuronosyl-(1->4)-N-acetyl-alpha-D-glucosaminylproteoglycan <=> UDP + H+ + N-Acetyl-alpha-D-glucosaminyl-(1->4)-beta-D-glucuronosyl-(1->4)-N- acetyl-alpha-D-glucosaminylproteoglycan (rxn07239, EC 2.4.1.224)
- UDP-N-acetylglucosamine + beta-D-Glucuronosyl-(1->4)-N-acetyl-alpha-D-glucosaminylproteoglycan + Heparan-glucuronate-terminal <=> UDP + N-Acetyl-alpha-D-glucosaminyl-(1->4)-beta-D-glucuronosyl-(1->4)-N- acetyl-alpha-D-glucosaminylproteoglycan + Heparan-NAc-glucosaminide (rxn27516, EC 2.4.1.224)